Organism: Homo sapiens
Source: DisGeNet, disease

Members (17):
1. C1QB, C3, C4A, C5, C8A, C8B, C9, CACNA1C, CD36, CD3E, CFD, CFH, DNMT3B, EPG5, FCN3, LEPR, ZAP70

Category: Antibody Deficiency Syndrome